CD44: innate immunity interactions
Curated in InnateDB. Organism: Homo sapiens.

- RELA physically associates with CD44 promoter (physical association; CD44 DNA). chromatin immunoprecipitation assay, lymphoma cell line, PMID 12208876